One subsystem of OptFlux repository model iTT548, a genome-scale metabolic model of an organism that the file does not name: 8 reactions and 10 genes.

- L-Lactate + Oxygen ⇌ H2O + CO2 + Acetate in the cytoplasm. (S)-lactate:oxygen 2-oxidoreductase (decarboxylating) (EC 1.13.12.4), encoded by TTC1744. Closed in the default model.
- Adenosine 5'-triphosphate (ATP) + Acetate ⇌ Diphosphate + Acetyl adenylate in the cytoplasm. ATP:acetate adenylyltransferase (EC 6.2.1.1), encoded by TTC0884 or TTC0885 or TTC0886 or TTC0919. Closed in the default model.
- Coenzyme A (CoA) + Acetyl adenylate ⇌ Adenosine 5'-monophosphate (AMP) + Acetyl-CoA in the cytoplasm. acetyl adenylate:CoA acetyltransferase (EC 6.2.1.1), encoded by TTC0884 or TTC0885 or TTC0886 or TTC0919.
- H2O + Acetyl-CoA + Glyoxylate → Hydron + Coenzyme A (CoA) + L-Malate in the cytoplasm. acetyl-CoA:glyoxylate C-acetyltransferase (thioester-hydrolysing, carboxymethyl-forming) (EC 2.3.3.9), encoded by TTC0130.
- Adenosine 5'-triphosphate (ATP) + Orthophosphate + Pyruvate ⇌ Diphosphate + Hydron + Phosphoenolpyruvate + Adenosine 5'-monophosphate (AMP) in the cytoplasm. ATP:pyruvate,phosphate phosphotransferase (EC 2.7.9.1), encoded by TTC0304.
- Nicotinamide adenine dinucleotide (NAD) + L-Malate → Nicotinamide adenine dinucleotide (NADH) + Pyruvate + CO2 in the cytoplasm. (S)-malate:NAD+ oxidoreductase (decarboxylating) (EC 1.1.1.38), encoded by TTC0144.
- H2O + Acetyl phosphate → Orthophosphate + Hydron + Acetate in the cytoplasm. Acetyl phosphate phosphohydrolase (EC 3.6.1.7), encoded by TTC0199.
- Nicotinamide adenine dinucleotide (NAD) + Glycolate → Hydron + Nicotinamide adenine dinucleotide (NADH) + Glyoxylate in the cytoplasm. Glycolate oxidase (EC 1.1.19.14), encoded by TTC1940.

Subsystem: Pyruvate metabolism